# KASH domain containing
Organism: Homo sapiens
Source: HGNC, mainclass

Members (5):
- KASH5, SYNE1, SYNE2, SYNE3, SYNE4